Pathway figure: General molecular mechanisms of metformin on inhibiting cancer cell growth
Paper: Novel application of metformin combined with targeted drugs on anticancer treatment. Jun Deng, et al. Cancer Sci. 2019 Jan;110(1):23-30. PMC6317954, Figure 1
Automatic matches of the figure's words to Homo sapiens gene names (unchecked): IGF1, IGF1R, MTOR

Caption: General molecular mechanisms of metformin on inhibiting cancer cell growth. Metformin inhibits mitochondria complex I, activates the adenosine monophosphate activated protein kinase (AMPK) signaling pathway, and/or inhibits the insulin signaling pathway. ACC, acetyl‐coa carboxylase; EMT, epithelial‐mesenchymal transition; IGF‐1, insulin‐like growth factor‐1; IGF‐1R, insulin‐like growth factor‐1 receptor; IR, insulin receptor; OCT1, organic cation transporter 1
